Type: protein
Organism: Homo sapiens

Targets:
- [this protein] down-regulates the activity of CRX by binding. PMID 11580893
- [this protein] is a component of SAGA complex (complex). PMID 34811519

Regulator: ATXN7
Identifier: O15265
Protein name: Ataxin-7